Pathway figure: The GO interaction network of coexpression genes (the emapplot of coexpression genes from MF enriched pathway)
Paper: Using Network Pharmacology to Explore Potential Treatment Mechanism for Coronary Heart Disease Using Chuanxiong and Jiangxiang Essential Oils in Jingzhi Guanxin Prescriptions. Jia Tai, et al. Evid Based Complement Alternat Med. 2019;2019:7631365. PMC6854988, F9
